Organism: Bacillus subtilis (strain 168)

Sub-pathway: 2-amino-4-hydroxy-6-hydroxymethyl-7,8-dihydropteridine diphosphate from 7,8-dihydroneopterin triphosphate
Step 3 of 4: Dihydroneopterin aldolase, gene folB (BSU00780), UniProt P28823, EC 4.1.2.25
  7,8-dihydroneopterin = 6-hydroxymethyl-7,8-dihydropterin + glycolaldehyde [RHEA:10540]
Step 4 of 4: 2-amino-4-hydroxy-6-hydroxymethyldihydropteridine pyrophosphokinase, gene folK (BSU00790), UniProt P29252, EC 2.7.6.3
  6-hydroxymethyl-7,8-dihydropterin + ATP = (7,8-dihydropterin-6-yl)methyl diphosphate + AMP + H(+) [RHEA:11412]
  Function: Catalyzes the transfer of pyrophosphate from adenosine triphosphate (ATP) to 6-hydroxymethyl-7,8-dihydropterin, an enzymatic step in folate biosynthesis pathway.
  Evidence for the pathway: by similarity

Sub-pathway: 4-aminobenzoate from chorismate
Step 1 of 2: Aminodeoxychorismate/anthranilate synthase component 2, gene pabA (BSU00750), UniProt P28819, EC 2.6.1.85, 4.1.3.27
  chorismate + L-glutamine = anthranilate + pyruvate + L-glutamate + H(+) [RHEA:21732]
  chorismate + L-glutamine = 4-amino-4-deoxychorismate + L-glutamate [RHEA:11672] PMID:2123867
  Function: Part of a heterodimeric complex that catalyzes the two-step biosynthesis of 4-amino-4-deoxychorismate (ADC), a precursor of p-aminobenzoate (PABA) and tetrahydrofolate. In the first step, a glutamine amidotransferase (PabA) generates ammonia as a substrate that, along with chorismate, is used in the second step, catalyzed by aminodeoxychorismate synthase (PabB) to produce ADC. PabA converts glutamine into glutamate only in the presence of stoichiometric amounts of PabB. Also involved in the biosynthesis of anthranilate (By similarity). Complements a glutamine amidotransferase-negative mutant (PubMed:2123867).
Step 1 of 2: Aminodeoxychorismate synthase component 1, gene pabB (BSU00740), UniProt P28820, EC 2.6.1.85
  chorismate + L-glutamine = 4-amino-4-deoxychorismate + L-glutamate [RHEA:11672] PMID:19275258
  Cofactors: Mg(2+)
Step 2 of 2: Aminodeoxychorismate lyase, gene pabC (BSU00760), UniProt P28821, EC 4.1.3.38
  4-amino-4-deoxychorismate = 4-aminobenzoate + pyruvate + H(+) [RHEA:16201]
  Cofactors: pyridoxal 5'-phosphate
  Function: Involved in the biosynthesis of p-aminobenzoate (PABA), a precursor of tetrahydrofolate. Converts 4-amino-4-deoxychorismate into 4-aminobenzoate (PABA) and pyruvate (By similarity).

Sub-pathway: 7,8-dihydrofolate from 2-amino-4-hydroxy-6-hydroxymethyl-7,8-dihydropteridine diphosphate and 4-aminobenzoate
Step 1 of 2: Dihydropteroate synthase, gene sul (BSU00770), UniProt P28822, EC 2.5.1.15
  (7,8-dihydropterin-6-yl)methyl diphosphate + 4-aminobenzoate = 7,8-dihydropteroate + diphosphate [RHEA:19949]
  Cofactors: Mg(2+)
  Function: Catalyzes the condensation of para-aminobenzoate (pABA) with 6-hydroxymethyl-7,8-dihydropterin diphosphate (DHPt-PP) to form 7,8-dihydropteroate (H2Pte), the immediate precursor of folate derivatives.
Step 2 of 2: Dihydrofolate synthase/folylpolyglutamate synthase, gene folC (BSU28080), UniProt Q05865, EC 6.3.2.12, 6.3.2.17
  7,8-dihydropteroate + L-glutamate + ATP = 7,8-dihydrofolate + ADP + phosphate + H(+) [RHEA:23584]
  (6S)-5,6,7,8-tetrahydrofolyl-(gamma-L-Glu)(n) + L-glutamate + ATP = (6S)-5,6,7,8-tetrahydrofolyl-(gamma-L-Glu)(n+1) + ADP + phosphate + H(+) [RHEA:10580]
  Cofactors: Mg(2+)
  Function: Functions in two distinct reactions of the de novo folate biosynthetic pathway. Catalyzes the addition of a glutamate residue to dihydropteroate (7,8-dihydropteroate or H2Pte) to form dihydrofolate (7,8-dihydrofolate monoglutamate or H2Pte-Glu). Also catalyzes successive additions of L-glutamate to tetrahydrofolate, leading to folylpolyglutamate derivatives.
  Evidence for the pathway: by similarity

Sub-pathway: 5,6,7,8-tetrahydrofolate from 7,8-dihydrofolate
Step 1 of 1: Dihydrofolate reductase, gene dfrA (BSU21810), UniProt P11045, EC 1.5.1.3
  (6S)-5,6,7,8-tetrahydrofolate + NADP(+) = 7,8-dihydrofolate + NADPH + H(+) [RHEA:15009]

Pathway: tetrahydrofolate biosynthesis (cofactor biosynthesis) in Bacillus subtilis (strain 168).
